RHEA:57464: (E)-caffeate + UDP-alpha-D-glucose = 1-O-[(E)-caffeoyl]-beta-D-glucose + UDP

Left side:
- (E)-caffeate [trans-caffeate]: CHEBI:57770; formula C9H7O4, charge -1; SMILES O=C([O-])/C=C/c1ccc(O)c(O)c1
- UDP-alpha-D-glucose [UDP-α-D-glucose(2−)]: CHEBI:58885; formula C15H22N2O17P2, charge -2; SMILES O=c1ccn([C@@H]2O[C@H](COP(=O)([O-])OP(=O)([O-])O[C@H]3O[C@H](CO)[C@@H](O)[C@H](O)[C@H]3O)[C@@H](O)[C@H]2O)c(=O)[nH]1
Right side:
- 1-O-[(E)-caffeoyl]-beta-D-glucose [1-caffeoyl-β-D-glucose]: CHEBI:614; formula C15H18O9, charge 0; SMILES O=C(/C=C/c1ccc(O)c(O)c1)O[C@@H]1O[C@H](CO)[C@@H](O)[C@H](O)[C@H]1O
- UDP [UDP(3−)]: CHEBI:58223; formula C9H11N2O12P2, charge -3; SMILES O=c1ccn([C@@H]2O[C@H](COP(=O)([O-])OP(=O)([O-])[O-])[C@@H](O)[C@H]2O)c(=O)[nH]1
Reaction SMILES (left to right): O=C([O-])/C=C/C1=CC(O)=C(O)C=C1.O=C1C=CN([C@@H]2O[C@H](COP(=O)([O-])OP(=O)([O-])O[C@H]3O[C@H](CO)[C@@H](O)[C@H](O)[C@H]3O)[C@@H](O)[C@H]2O)C(=O)N1>>O=C(/C=C/C1=CC(O)=C(O)C=C1)O[C@@H]1O[C@H](CO)[C@@H](O)[C@H](O)[C@H]1O.O=C1C=CN([C@@H]2O[C@H](COP(=O)([O-])OP(=O)([O-])[O-])[C@@H](O)[C@H]2O)C(=O)N1
Status: approved, chemically balanced.

Enzymes curated in Swiss-Prot (5 proteins, 2 organisms):
- Arabidopsis thaliana (Mouse-ear cress): UGT84A3, UDP-glycosyltransferase 84A3 (O23401; experimental; PMID:11042211, PMID:11187886); UGT84A4, UDP-glycosyltransferase 84A4 (O23402; experimental; PMID:11187886); UGT84A1, UDP-glycosyltransferase 84A1 (Q5XF20; experimental; PMID:11042211, PMID:11187886)
- Punica granatum (Pomegranate): UGT84A24, Gallate 1-beta-glucosyltransferase 84A24 (A0A193AU77; experimental; PMID:27227328); UGT84A23, Gallate 1-beta-glucosyltransferase 84A23 (A0A193AUF6; experimental; PMID:27227328)

Literature: PMID:11042211
